The NO-sGC signalling pathway and potential drug targets under physiological and pathophysiological conditions
Translating the oxidative stress hypothesis into the clinic: NOX versus NOS. Melanie E. Armitage, et al. J Mol Med. 2009 Nov;87(11):1071-1076. PMC2772954, F1

The NO-sGC signalling pathway and potential drug targets under physiological and pathophysiological conditions. Under physiological conditions (A), NO, synthesised by NOS from l-arginine, activates soluble guanylate cyclase (sGC) leading to the formation of cGMP and downstream effector mechanisms. sGC stimulators enhance the sensitivity of sGC to low levels of bioavailable NO. Under pathological condition (B) such as oxidative stress, reactive oxygen species, e.g. superoxide (O2−) most likely derived from NADPH oxidases (NOX), affect the NO-sGC system by three mechanisms: Superoxide scavenges NO; superoxide induces eNOS uncoupling, reducing NO production and enhanced superoxide production; superoxide oxidises the NO receptor, sGC, rendering it unresponsive to NO activation. Potential therapeutic strategies to diminish oxidative stress include the application of NADPH oxidase inhibitors, eNOS recoupler such as BH4 or eNOS enhancer (AVE 9488), and sGC stimulators of reduced (Fe2+) or sGC activators of the oxidised (Fe3+) and haem-free (apo-) sGC
